Reaction: H(+) (MNXM1) + chloride (MNXM735978) + thiophosgene (MNXM9153) = trichloromethanethiol (MNXM9171)
Mass and charge balanced.
Compounds:
- H(+) (MNXM1; mnx:PROTON), H, charge 1, SMILES [H+]
- chloride (MNXM735978; chebi:17996), Cl, charge -1, SMILES [Cl-]
- thiophosgene (MNXM9153; chebi:29366), CCl2S, charge 0, SMILES S=C(Cl)Cl
- trichloromethanethiol (MNXM9171; metacycM:CPD-8211), CHCl3S, charge 0, SMILES [H]SC(Cl)(Cl)Cl

The same reaction in each source database:
- MetaCyc: trichloromethanethiol => H+ + thiophosgene + chloride
- ModelSEED: trichloromethanethiol = H+ + Cl- + carbon chlorosulfide

Names: RXN-8397.c

Source identifiers: MetaCyc RXN-8397, ModelSEED rxn24894
MetaNetX MNXR122306
